MNXR196852: reaction in the MetaNetX namespace

Reaction: drosopterin + H2O = 2-amino-6-acetyl-3,7,8,9-tetrahydro-3H-pyrimido[4,5-b][1,4]diazepin-4-one + 7,8-dihydropterin
Mass and charge balanced.
Compounds:
- drosopterin (MNXM1100728; metacycM:CPD-16456), C15H16N10O2, charge 0, SMILES CC1=C2N=C3C(=O)N=C(N)NC3=NCC2C2CNC3=C(C(=O)N=C(N)N3)N12
- H2O (WATER; mnx:WATER), H2O, charge 0, SMILES [H]O[H]
- 2-amino-6-acetyl-3,7,8,9-tetrahydro-3H-pyrimido[4,5-b][1,4]diazepin-4-one (MNXM1371397; chebi:27714), C9H11N5O2, charge 0, SMILES CC(=O)C1=NC2=C(N=C(N)NC2=O)NCC1
- 7,8-dihydropterin (MNXM50809; chebi:137235), C6H7N5O, charge 0, SMILES NC1=NC(=O)C2=C(NCC=N2)N1

The same reaction in each source database:
- ModelSEED rxn41599: Pyrimidodiazepine + 7,8-dihydropterin = H2O + drosopterin
